EC 2.3.3.14: homocitrate synthase (BRENDA) (part 1 of 2)
Reaction: acetyl-CoA + H2O + 2-oxoglutarate = (2R)-2-hydroxybutane-1,2,4-tricarboxylate + CoA
Class: Transferases > Acyltransferases > Acyl groups converted into alkyl groups on transfer
Synonyms: 2-hydroxybutane-1,2,4-tricarboxylate 2-oxoglutarate-lyase (CoA-acetylating), acetyl-coenzyme A: 2-ketoglutarate C-transferase, acetyl-coenzyme A:2-ketoglutarate C-acetyl transferase, EC 4.1.3.21, HCS, HcsA, homocitrate synthase, homocitrate synthetase, homocitrate-condensing enzyme, homocondensing enzyme, LYS20, LYS21, Lys21p, LYS22, Lys22p, nifV2, SpHCS, synthase, homocitrate, TtHCS
BRENDA pathways: citric acid cycle; lysine metabolism; methylaspartate cycle
KEGG pathways: Biosynthesis of secondary metabolites; Glyoxylate and dicarboxylate metabolism; Lysine biosynthesis; Microbial metabolism in diverse environments; Pyruvate metabolism
MetaCyc pathways: FeMo cofactor biosynthesis; L-lysine biosynthesis IV; L-lysine biosynthesis V; TCA cycle I (prokaryotic); TCA cycle II (plants and fungi); TCA cycle III (animals); TCA cycle IV (2-oxoglutarate decarboxylase); TCA cycle V (2-oxoglutarate synthase); TCA cycle VI (Helicobacter); TCA cycle VII (acetate-producers); coenzyme B biosynthesis; ethene biosynthesis V (engineered); glyoxylate cycle; methylaspartate cycle; mixed acid fermentation; nitrogen remobilization from senescing leaves; partial TCA cycle (obligate autotrophs)

Protein in Saccharomyces cerevisiae: studied in [Strassman 1964, Tucci 1972, Gray 1976a, Gray 1976b, Ramos 1996, Chen 1997, Feller 1999, Banuelos 2002, Andi 2004a, Andi 2004b, Andi 2005a, Andi 2005b, Qian 2006, Qian 2008, Scott 2010, Quezada 2011]; LYS20 (P48570), LYS21 (Q12122) [Quezada 2008]; LYS20 (P48570) [Wang 2017]
Reaction and mechanism in Saccharomyces cerevisiae: acetyl-CoA + H2O + 2-oxoglutarate = (2R)-2-hydroxybutane-1,2,4-tricarboxylate + CoA (mechanism: 2-oxoglutarate first binds to the active site zinc via its alpha-carboxylate and 2-oxo groups, followed by acetyl-CoA. A general base then accepts a proton from the methyl of acetyl-CoA, and a general acid protonates the carbonyl of 2-oxoglutarate in the formation of homocitryl-CoA. The general acid then acts as a base in deprotonating Zn-OH2 in the hydrolysis of homocitryl-CoA to give homocitrate and CoA) [Qian 2006]
Natural substrates and products in Saccharomyces cerevisiae: acetyl-CoA + H2O + 2-oxoglutarate -> 2-hydroxybutane-1,2,4-tricarboxylate + CoA (first enzyme of the 2-aminoadipic acid pathway for biosynthesis of lysine) [Gray 1976b]; acetyl-CoA + H2O + 2-oxoglutarate -> 2-hydroxybutane-1,2,4-tricarboxylate + CoA (the enzyme may play a regulatory function, in addition to its catalytic function, in Saccharomyces cerevisiae but not in Penicillium chrysogenum) [Banuelos 2002]; acetyl-CoA + H2O + 2-oxoglutarate; comment, then products: in the yeast , the first committed step of the lysine biosynthetic pathway is catalysed by two homocitrate synthases encoded by LYS20 and LYS21. During growth on ethanol, homocitrate is mainly synthesized through Lys21p, while under fermentative metabolism, Lys20p and Lys21p play redundant roles 2-hydroxybutane-1,2,4-tricarboxylate + CoA [Quezada 2008]
Substrates and products in Saccharomyces cerevisiae: acetyl-CoA + H2O + 2-oxoglutarate -> 2-hydroxybutane-1,2,4-tricarboxylate + CoA [Tucci 1972, Gray 1976a, Gray 1976b, Ramos 1996, Chen 1997, Feller 1999, Banuelos 2002, Andi 2004a, Andi 2005a, Scott 2010, Quezada 2011]; acetyl-CoA + H2O + 2-oxoglutarate => 2-hydroxybutane-1,2,4-tricarboxylate + CoA (sequential ordered kinetic mechanism for the histidine-tagged enzyme with 2-oxoglutarate binding before acetyl-CoA and CoA released before homocitrate) [Andi 2004b]; acetyl-CoA + H2O + oxaloacetate -> ? + CoA (oxaloacetate is a substrate with lower affinity than 2-oxoglutarate) [Andi 2004b]; acetyl-CoA + H2O + 2-oxoglutarate -> 2-hydroxybutane-1,2,4-tricarboxylate + CoA (a catalytic dyad comprising Glu155 and His309 acts to deprotonate the methyl group of acetyl-CoA, while Tyr320 is likely not directly involved in catalysis, but may aid in orienting the reactant and/or the catalytic dyad) [Qian 2008]; acetyl-CoA + H2O + 2-oxoglutarate in the yeast , the first committed step of the lysine biosynthetic pathway is catalysed by two homocitrate synthases encoded by LYS20 and LYS21. During growth on ethanol, homocitrate is mainly synthesized through Lys21p, while under fermentative metabolism, Lys20p and Lys21p play redundant roles; products: 2-hydroxybutane-1,2,4-tricarboxylate + CoA [Quezada 2008]; the enzyme has no activity with core histone substrates or calf thymus histones. However, when histone H4 purified from yeast is used as substrate, histone acetyltransferases activity is observed [Scott 2010]; acetyl-CoA + H2O + 2-oxoglutarate -> (2R)-2-hydroxybutane-1,2,4-tricarboxylate + CoA [Wang 2017]
Metals and ions in Saccharomyces cerevisiae: Mg2+ (0.002 mM MgCl2 has no effect) [Gray 1976a]; Na+ activator at low concentrations, inhibitor at high concentrations, inhibition and activation can occur simultaneously, inhibition by Na+ is eliminated at high concentrations of acetyl-CoA [Andi 2005a]; Na+ (activity is simultaneously inhibited and activated. Activation by Na+ binding to the active enzyme conformer at an allosteric site. Inhibition by binding to the active site) [Andi 2005b]; Zinc (bound in the active site) [Qian 2006]
Activators (+) in Saccharomyces cerevisiae: L-lysine (stimulates activity on histone H4) [Scott 2010]
Inhibitors (-) in Saccharomyces cerevisiae: hydroxylysine (20 mM, 69% inhibition) [Tucci 1972]; L-Lys (20 mM, 95% inhibition) [Tucci 1972]; 1,10-phenanthroline (0.01 mM, 91% inhibition) [Gray 1976a]; 2,2'-dipyridyl (0.01 mM, 82% inhibition) [Gray 1976a]; Cu2+ (0.0001 mM CuSO4, complete inhibition) [Gray 1976a]; Hg2+ (0.01 mM HgCl2, complete inhibition) [Gray 1976a]; iodoacetic acid (0.01 mM, 71% inhibition) [Gray 1976a]; L-Lys (10 mM, 80% inhibition. No inhibition by 10 mM D-Lys) [Gray 1976a]; Na2HAsO4 (0.01 mM, 67% inhibition) [Gray 1976a]; NaF (0.01 mM, 73% inhibition) [Gray 1976a]; p-hydroxymercuribenzoate (0.0001 mM, complete inhibition) [Gray 1976a]; hydroxylysine (DL-hydroxylysine) [Gray 1976b]; L-Arg [Gray 1976b]; L-norleucine [Gray 1976b]; thialysine (5 mM, complete inhibition) [Gray 1976b]; L-Lys (feedback inhibition of homocitrate synthase by lysine modulates the activation of LYS gene expression by transcriptional activator Lys14p) [Feller 1999]; citrate (competitive versus 2-oxoglutarate; noncompetitive) [Andi 2004b]; CoA (noncompetitive versus acetyl-CoA) [Andi 2004b]; desulfo-CoA (uncompetitive) [Andi 2004b]; Lys feedback inhibitor, competitive versus 2-oxoglutarate and linear in the physiological range of lysine concentrations up to 5 mM [Andi 2005a]; Na+ activator at low concentrations, inhibitor at high concentrations, inhibition and activation can occur simultaneously, inhibition by Na+ is eliminated at high concentrations of acetyl-CoA [Andi 2005a]; Lys (binding to the less active enzyme conformer) [Andi 2005b]; Na+ (activity is simultaneously inhibited and activated. Activation by Na+ binding to the active enzyme conformer at an allosteric site. Inhibition by binding to the active site) [Andi 2005b]; 2-oxoglutarate [Qian 2006]; 2-Oxomalonate [Qian 2006]; Glutarate [Qian 2006]; glyoxylate (competitive, analysis of pH-dependence of inhibition) [Qian 2006]; oxalate [Qian 2006]; oxaloacetate [Qian 2006]; oxalylglycine [Qian 2006]; pyridine-2,3-dicarboxylate [Qian 2006]; Pyridine-2,4-dicarboxylate [Qian 2006]; Pyridine-2,5-dicarboxylate [Qian 2006]; pyridine-2,6-dicarboxylate [Qian 2006]; pyridine-2-carboxylate [Qian 2006]; succinyl phosphonate [Qian 2006]; lysine strong allosteric inhibitor of Lys21p. Induces positive cooperativity for alpha-ketoglutarate binding [Quezada 2008]; L-lysine (isoform Lys20 is one order of magnitude less sensitive to L-lysine inhibition than Lys21) [Quezada 2011]
Ki in Saccharomyces cerevisiae: 0.008 mM for CoA (Kis, varied substrate acetyl-CoA, fixed substrate: 5 mM 2-oxoglutarate) [Andi 2004b]; 0.014 mM for desulfo-CoA (Kis, varied substrate acetyl-CoA, fixed substrate: 5 mM 2-oxoglutarate) [Andi 2004b]; 0.021 mM for desulfo-CoA (Kii, varied substrate 2-oxoglutarate, fixed substrate: 0.031 mM acteyl-CoA) [Andi 2004b]; 0.024 mM for CoA (Kii, varied substrate 2-oxoglutarate, fixed substrate: 0.031 mM acetyl-CoA) [Andi 2004b]; 0.033 mM for CoA (Kii, varied substrate acetyl-CoA, fixed substrate: 5 mM 2-oxoglutarate) [Andi 2004b]; 0.18 mM for desulfo-CoA (Kii, varied substrate acetyl-CoA, fixed substrate: 5 mM 2-oxoglutarate) [Andi 2004b]; 13.5 mM for citrate (Kis, varied substrate is 2-oxoglutarate, fixed substrate: 0.031 mM acetyl-CoA) [Andi 2004b]; 19 mM for citrate (Kis, varied substrate is acetyl-CoA, fixed substrate: 5 mM 2-oxoglutarate) [Andi 2004b]; 200 mM for citrate (Kii, varied substrate is acetyl-CoA, fixed substrate: 5 mM 2-oxoglutarate) [Andi 2004b]; 0.4 mM for glyoxylate (pH 7.2) [Qian 2006]; 0.43 mM for pyridine-2-carboxylate (pH 7.2) [Qian 2006]; 0.6 mM for Pyridine-2,4-dicarboxylate (pH 7.2) [Qian 2006]; 0.7 mM for pyridine-2,6-dicarboxylate (pH 7.2) [Qian 2006]; 1 mM for oxalate (pH 7.2) [Qian 2006]; 3 mM for pyridine-2,3-dicarboxylate (pH 7.2) [Qian 2006]; 4 mM for oxaloacetate (pH 7.2) [Qian 2006]; 7.7 mM for oxalylglycine (pH 7.2) [Qian 2006]; 10 mM for 2-Oxomalonate (pH 7.2) [Qian 2006]; 14 mM for Pyridine-2,5-dicarboxylate (pH 7.2) [Qian 2006]; 26 mM for 2-oxoglutarate (pH 7.2) [Qian 2006]; 26 mM for Glutarate (pH 7.2) [Qian 2006]; 46 mM for succinyl phosphonate (pH 7.2) [Qian 2006]
KM in Saccharomyces cerevisiae: 0.024 mM for acetyl-CoA (pH 7.5) [Andi 2004a]; 1.3 mM for 2-oxoglutarate (pH 7.5) [Andi 2004a]; 0.039 mM for acetyl-CoA (mutant enzyme E155A) [Qian 2008]; 0.14 mM for acetyl-CoA (wild-type enzyme) [Qian 2008]; 0.14 mM for acetyl-CoA (mutant enzyme Y320F) [Qian 2008]; 13 mM for 2-oxoglutarate (mutant enzyme E155A) [Qian 2008]; 33 mM for 2-oxoglutarate (mutant enzyme Y320F) [Qian 2008]; 42 mM for 2-oxoglutarate (wild-type enzyme) [Qian 2008]
kcat in Saccharomyces cerevisiae: 0.617 s-1 for acetyl-CoA [Andi 2004a]; 0.617 s-1 for 2-oxoglutarate [Andi 2004a]; the kcat for E155Q decreases at high pH, similar to the wild type enzyme, but is pH independent at low pH [Qian 2008]
Function in Saccharomyces cerevisiae: malfunction (deletion of the homocitrate synthase gene suppresses htz1D DNA damage sensitivity) [Scott 2010]; physiological function (the enzyme is linked to the key process of DNA damage repair through the essential MYST family histone acetyltransferase Esa1 and the H2A.Z. The enzyme has a role in addition to amino acid synthesis, and functions in nuclear activities involving chromatin regulation that are distinct from its previously established role in lysine biosynthesis) [Scott 2010]; metabolism (the first committed step in the lysine biosynthetic pathway is catalyzed by the Lys20 and Lys21 homocitrate synthase isoforms. The Lys20 isoform exerts high control over L-lysine flux, while isoform Lys21 exerts low control over the alpha-aminoadipate-pathway flux) [Quezada 2011]
Localisation in Saccharomyces cerevisiae: nucleus [Chen 1997, Banuelos 2002, Scott 2010, Quezada 2011]; nucleus (two isoenzymes are located in the nucleus) [Feller 1999]
Variants in Saccharomyces cerevisiae: E155A (mutant enzyme exhibits 1000fold lower activity than wild-type enzyme. Activity of E155A can be partially rescued by formate) [Qian 2008]; E155Q (mutant enzyme exhibits 1000fold lower activity than wild-type enzyme. The kcat for E155Q decreases at high pH, similar to the wild-type enzyme, but is pH independent at low pH) [Qian 2008]; H309A (inactive mutant enzyme. Slight increase in activity is observed for H309A in the presence of 300 mM imidazole, which is still 1000fold lower than that of wild type) [Qian 2008]; H309N (inactive mutant enzyme) [Qian 2008]; Y320F (mutant enzyme loses 25fold activity compared to that of the wild-type enzyme) [Qian 2008]
pH optimum in Saccharomyces cerevisiae: 7.5-8 [Gray 1976a]
Temperature optimum in Saccharomyces cerevisiae: 32 °C [Gray 1976a]
Temperature range in Saccharomyces cerevisiae: 25-40 °C (25°C: about 60% of maximal activity, 40°C: about 50% of maximal activity) [Gray 1976a]
Stability in Saccharomyces cerevisiae: the purified enzyme can be stabilized using a combination of guanidine hydrochloride, alpha-cyclodextrin and ammonium sulfate [Andi 2004a]
Cloning in Saccharomyces cerevisiae: expression in Escherichia coli [Chen 1997]; expressed in Escherichia coli B834 DE3 cells [Scott 2010]; expression in Escherichia coli. Introduction of homocitrate synthase, homoaconitase and homoisocitrate dehydrogenase from Saccharomyces cerevisiae into Escherichia coli enables +1 carbon extension from 2-oxoglutarate to 2-oxoadipate, which is subsequently converted into glutarate by a promiscuous 2-oxo acid decarboxylase (KivD) and a succinate semialdehyde dehydrogenase (GabD) [Wang 2017]
Purification in Saccharomyces cerevisiae: partial [Tucci 1972]; His-tagged enzyme [Andi 2004a]
Application in Saccharomyces cerevisiae: synthesis (novel glutarate biosynthetic pathway by incorporation of a +1 carbon chain extension pathway from 2-oxoglutarate in combination with 2-oxo acid decarboxylation pathway in Escherichia coli. Introduction of homocitrate synthase, homoaconitase and homoisocitrate dehydrogenase from Saccharomyces cerevisiae into Escherichia coli enables +1 carbon extension from 2-oxoglutarate to 2-oxoadipate, which is subsequently converted into glutarate by a promiscuous 2-oxo acid decarboxylase (KivD) and a succinate semialdehyde dehydrogenase (GabD). The recombinant Escherichia coli coexpressing all five genes produces 0.3 g/l glutarate from glucose. To further improve the titers, 2-oxoglutarate is rechanneled into carbon chain extension pathway via the clustered regularly interspersed palindromic repeats system mediated interference (CRISPRi) of essential genes sucA and sucB in tricarboxylic acid cycle. The final strain can produce 0.42 g/l glutarate, which is increased by 40% compared with the parental strain. Glutarate is one of the most potential building blocks for bioplastics) [Wang 2017]
Names used in Saccharomyces cerevisiae: acetyl-coenzyme A: 2-ketoglutarate C-transferase [Qian 2008]; HCS [Scott 2010, Quezada 2011, Wang 2017]; LYS20 [Scott 2010, Wang 2017]; LYS20 (isoform) [Quezada 2011]; LYS21 (isoform) [Quezada 2011]
Ki (mM) in Saccharomyces cerevisiae: additional information [Andi 2005a]; 0.053 lysine [Quezada 2008]

Protein in Schizosaccharomyces pombe: studied in [Ye 1988, Bulfer 2009]; enzyme expression is positively regulated by the putative transcriptional regulatr Phx1. Activity and protein level of homocitrate synthase are dramatically reduced upon depletion of CuZn-superoxide dismutase. Overexpression of the lys4 gene increases homocitrate synthase activity and is sufficient to suppress the lysine requirement of CuZn-superoxide dismutase-deficient cells [Kwon 2006]; lys4 (Q9Y823) [Bulfer 2010]
Natural substrates and products in Schizosaccharomyces pombe: acetyl-CoA + H2O + 2-oxoglutarate -> 2-hydroxybutane-1,2,4-tricarboxylate + CoA (first enzyme of the lysine biosynthetic pathway) [Ye 1988]; homocitrate synthase is a labile target for oxidative stress caused by CuZn-superoxide dismutase depletion [Kwon 2006]; acetyl-CoA + H2O + 2-oxoglutarate -> (R)-2-hydroxybutane-1,2,4-tricarboxylate + CoA [Bulfer 2009, Bulfer 2010]
Substrates and products in Schizosaccharomyces pombe: acetyl-CoA + H2O + 2-oxoglutarate -> 2-hydroxybutane-1,2,4-tricarboxylate + CoA [Ye 1988]
Cofactors in Schizosaccharomyces pombe: acetyl-CoA [Bulfer 2009, Bulfer 2010]
Metals and ions in Schizosaccharomyces pombe: Co2+ [Bulfer 2009]; Zn2+ [Bulfer 2009, Bulfer 2010]
Inhibitors (-) in Schizosaccharomyces pombe: L-lysine (feedback inhibition) [Bulfer 2010]
KM in Schizosaccharomyces pombe: 0.006 mM for acetyl-CoA (mutant T197S) [Bulfer 2009]; 0.00744 mM for acetyl-CoA (mutant T197A) [Bulfer 2009]; 0.0107 mM for acetyl-CoA (wild-type enzyme) [Bulfer 2009]; 0.0186 mM for acetyl-CoA (mutant S165A) [Bulfer 2009]; 0.0307 mM for acetyl-CoA (mutant E74Q) [Bulfer 2009]; 0.0352 mM for acetyl-CoA (mutant H103A) [Bulfer 2009]; 0.04 mM for acetyl-CoA (mutant Y332F) [Bulfer 2009]; 0.0576 mM for acetyl-CoA (mutant Q47A) [Bulfer 2009]; 0.146 mM for acetyl-CoA (mutant R163K) [Bulfer 2009]; 0.159 mM for 2-oxoglutarate (wild-type enzyme) [Bulfer 2009]; 0.229 mM for 2-oxoglutarate (mutant T197S) [Bulfer 2009]; 0.341 mM for 2-oxoglutarate (mutant T197A) [Bulfer 2009]; 0.461 mM for 2-oxoglutarate (mutant Y332F) [Bulfer 2009]; 0.536 mM for 2-oxoglutarate (mutant S165A) [Bulfer 2009]; 0.791 mM for 2-oxoglutarate (mutant E74Q) [Bulfer 2009]; 3.56 mM for 2-oxoglutarate (mutant H103A) [Bulfer 2009]; 4.94 mM for 2-oxoglutarate (mutant Q47A) [Bulfer 2009]; 24.4 mM for 2-oxoglutarate (mutant R163K) [Bulfer 2009]; 0.0107 mM for acetyl-CoA (wild-type) [Bulfer 2010]; 0.0132 mM for acetyl-CoA (mutant D123N) [Bulfer 2010]; 0.014 mM for acetyl-CoA (mutant R288K) [Bulfer 2010]; 0.0153 mM for acetyl-CoA (mutant Q364R) [Bulfer 2010]; 0.0477 mM for acetyl-CoA (mutant E222Q) [Bulfer 2010]; 0.159 mM for 2-oxoglutarate (wild-type) [Bulfer 2010]; 0.247 mM for 2-oxoglutarate (mutant R288K) [Bulfer 2010]; 0.284 mM for 2-oxoglutarate (mutant D123N) [Bulfer 2010]; 0.296 mM for 2-oxoglutarate (mutant Q364R) [Bulfer 2010]; 9.66 mM for 2-oxoglutarate (mutant E222Q) [Bulfer 2010]
kcat in Schizosaccharomyces pombe: 0.18 s-1 for acetyl-CoA (mutant T197A) [Bulfer 2009]; 0.2 s-1 for 2-oxoglutarate (mutant T197A) [Bulfer 2009]; 0.3 s-1 for 2-oxoglutarate (mutant H103A) [Bulfer 2009]; 0.33 s-1 for acetyl-CoA (mutant H103A) [Bulfer 2009]; 0.35 s-1 for 2-oxoglutarate (mutant Y332F) [Bulfer 2009]; 0.39 s-1 for acetyl-CoA (mutant Y332F) [Bulfer 2009]; 0.56 s-1 for 2-oxoglutarate (mutant Q47A) [Bulfer 2009]; 0.57 s-1 for acetyl-CoA (mutant R163K) [Bulfer 2009]; 0.58 s-1 for acetyl-CoA (mutant Q47A) [Bulfer 2009]; 0.74 s-1 for acetyl-CoA (mutant E74Q) [Bulfer 2009]; 0.78 s-1 for 2-oxoglutarate (mutant E74Q) [Bulfer 2009]; 0.87 s-1 for 2-oxoglutarate (mutant R163K) [Bulfer 2009]; 2.07 s-1 for acetyl-CoA (mutant T197S) [Bulfer 2009]; 2.28 s-1 for 2-oxoglutarate (mutant T197S) [Bulfer 2009]; 2.63 s-1 for acetyl-CoA (mutant S165A) [Bulfer 2009]; 2.67 s-1 for 2-oxoglutarate (mutant S165A) [Bulfer 2009]; 4.98 s-1 for acetyl-CoA (wild-type enzyme) [Bulfer 2009]; 5.13 s-1 for 2-oxoglutarate (wild-type enzyme) [Bulfer 2009]; 2.75 s-1 for 2-oxoglutarate (mutant Q364R) [Bulfer 2010]; 2.833 s-1 for acetyl-CoA (mutant Q364R) [Bulfer 2010]; 3.183 s-1 for 2-oxoglutarate (mutant E222Q) [Bulfer 2010]; 3.233 s-1 for acetyl-CoA (mutant R288K) [Bulfer 2010]; 3.333 s-1 for 2-oxoglutarate (mutant R288K) [Bulfer 2010]; 3.583 s-1 for acetyl-CoA (mutant E222Q) [Bulfer 2010]; 3.617 s-1 for acetyl-CoA (mutant D123N) [Bulfer 2010]; 3.617 s-1 for 2-oxoglutarate (mutant D123N) [Bulfer 2010]; 4.983 s-1 for acetyl-CoA (wild-type) [Bulfer 2010]; 5.133 s-1 for 2-oxoglutarate (wild-type) [Bulfer 2010]
Function in Schizosaccharomyces pombe: metabolism (reaction is the first step in the lysine biosynthetic pathway through alpha-aminoadipate) [Bulfer 2009]
Variants in Schizosaccharomyces pombe: activity and protein level of homocitrate synthase are dramatically reduced upon depletion of CuZn-superoxide dismutase. Overexpression of the lys4 gene increases homocitrate synthase activity and is sufficient to suppress the lysine requirement of CuZn-superoxide dismutase-deficient cells [Kwon 2006]; E167A (mutant, reveals the contribution of this residue to substrate binding and catalysis) [Bulfer 2009]; E167Q (mutant, reveals the contribution of this residue to substrate binding and catalysis) [Bulfer 2009]; E74A (mutant, reveals the contribution of this residue to substrate binding and catalysis) [Bulfer 2009]; E74Q (mutant, reveals the contribution of this residue to substrate binding and catalysis) [Bulfer 2009]; H103A (mutant, reveals the contribution of this residue to substrate binding and catalysis) [Bulfer 2009]; Q47A (mutant, reveals the contribution of this residue to substrate binding and catalysis) [Bulfer 2009]; R163A (mutant, reveals the contribution of this residue to substrate binding and catalysis) [Bulfer 2009]; R163K (mutant, reveals the contribution of this residue to substrate binding and catalysis) [Bulfer 2009]; R163Q (mutant, reveals the contribution of this residue to substrate binding and catalysis) [Bulfer 2009]; R43A (mutant, reveals the contribution of this residue to substrate binding and catalysis) [Bulfer 2009]; R43K (mutant, reveals the contribution of this residue to substrate binding and catalysis) [Bulfer 2009]; R43Q (mutant, reveals the contribution of this residue to substrate binding and catalysis) [Bulfer 2009]; S165A (mutant, reveals the contribution of this residue to substrate binding and catalysis) [Bulfer 2009]; T197A (mutant, reveals the contribution of this residue to substrate binding and catalysis) [Bulfer 2009]; T197S (mutant, reveals the contribution of this residue to substrate binding and catalysis) [Bulfer 2009]; T197V (mutant, reveals the contribution of this residue to substrate binding and catalysis) [Bulfer 2009]; Y332A (mutant, reveals the contribution of this residue to substrate binding and catalysis) [Bulfer 2009]; Y332F (mutant, reveals the contribution of this residue to substrate binding and catalysis) [Bulfer 2009]; D123N (mutant) [Bulfer 2010]; E222Q (mutant) [Bulfer 2010]; Q364R (mutant) [Bulfer 2010]; R288K (mutant) [Bulfer 2010]
Subunits in Schizosaccharomyces pombe: homodimer [Bulfer 2009]
pH optimum in Schizosaccharomyces pombe: 7.5 (activity assay) [Bulfer 2009]
Temperature optimum in Schizosaccharomyces pombe: 22 °C (activity assay at room temperature) [Bulfer 2009]
Crystal structure in Schizosaccharomyces pombe: the crystal structure of the homocitrate synthase apoenzyme and two distinct structures of the enzyme in complex with the substrate 2-oxoglutarate are reported [Bulfer 2009]; the structure of SpHCS in complex with the inhibitor L-lysine and Zn2+ is solved at a resolution of 2.38 A [Bulfer 2010]
Cloning in Schizosaccharomyces pombe: into the parallel expression vector pHIS2 [Bulfer 2009]
Purification in Schizosaccharomyces pombe: on a Talon Co2+ immobilized metal affinity chromatography column or a Zn2+ charged IMAC sepharose column [Bulfer 2009]; on Talon or Zn2+ charged IMAC sepharose resin [Bulfer 2010]
Application in Schizosaccharomyces pombe: medicine (homocitrate synthase is a potential target for antifungal drugs) [Bulfer 2009]
Names used in Schizosaccharomyces pombe: HCS [Bulfer 2009, Bulfer 2010]; homocitrate synthase [Bulfer 2009, Bulfer 2010]; SpHCS [Bulfer 2009, Bulfer 2010]

Protein in Thermus thermophilus: studied in [Wulandari 2002, Okada 2010, Kumar 2011]
Natural substrates and products in Thermus thermophilus: acetyl-CoA + H2O + 2-oxoglutarate -> 2-hydroxybutane-1,2,4-tricarboxylate + CoA (first enzyme of the lysine biosynthetic pathway) [Wulandari 2002]; acetyl-CoA + H2O + 2-oxoglutarate -> (R)-2-hydroxybutane-1,2,4-tricarboxylate + CoA [Okada 2010]
Substrates and products in Thermus thermophilus: acetyl-CoA + H2O + 2-oxoglutarate -> 2-hydroxybutane-1,2,4-tricarboxylate + CoA [Wulandari 2002, Kumar 2011]; acetyl-CoA + H2O + oxaloacetate -> 2-hydroxypropane-1,2,3-tricarboxylate + CoA [Wulandari 2002]; acetyl-CoA + H2O + oxaloacetate -> ? (oxaloacetate is a slow alternative substrate) [Kumar 2011]
Cofactors in Thermus thermophilus: acetyl-CoA [Okada 2010]
Metals and ions in Thermus thermophilus: Mg2+ (activates) [Kumar 2011]; Mn2+ (activates) [Kumar 2011]; not activated by 50 mM Zn2+, 5 mM Ni2+ and 5 mM Co2+ [Kumar 2011]
Inhibitors (-) in Thermus thermophilus: acetyl-CoA [Wulandari 2002]; L-Lys [Wulandari 2002]; lysine (regulated via feedback inhibition by the endproduct) [Okada 2010]; CoA (in the presence of Mg2+, or Mn2+, product inhibition by CoA is competitive versus acetyl-CoA but uncompetitive versus 2-oxoglutarate) [Kumar 2011]; EDTA [Kumar 2011]; L-lysine (competitive inhibitor versus 2-oxoglutarate up to a concentration of 1 mM) [Kumar 2011]; not inhibited by oxalate, malonyl-CoA, pantothenate [Kumar 2011]; oxalglycine (competitive inhibition versus 2-oxoglutarate) [Kumar 2011]
Ki in Thermus thermophilus: 0.0094 mM for L-Lys [Wulandari 2002]; 0.0707 mM for lysine (wild-type enzyme, N-terminal His8 tag) [Okada 2010]; 2 mM for lysine (H72L mutant, N-terminal His8 tag, larger than 2) [Okada 2010]; 0.026 mM for CoA (competitive inhibition mode, in 50 mM HEPES, pH 7.5, at 25°C) [Kumar 2011]; 0.11 mM for CoA (competitive inhibition mode, in 50 mM HEPES, pH 7.5, at 25°C) [Kumar 2011]; 0.9 mM for oxalglycine (in 50 mM HEPES, pH 7.5, at 25°C) [Kumar 2011]
KM in Thermus thermophilus: 0.028 mM for acetyl-CoA [Wulandari 2002]; 0.032 mM for acetyl-CoA [Wulandari 2002]; 0.044 mM for 2-oxoglutarate [Wulandari 2002]; 0.255 mM for oxaloacetate [Wulandari 2002]; 0.0054 mM for 2-oxoglutarate (wild-type enzyme, N-terminal His8 tag) [Okada 2010]; 0.033 mM for acetyl-CoA (wild-type enzyme, N-terminal His8 tag) [Okada 2010]; 0.037 mM for acetyl-CoA (H72L mutant, N-terminal His8 tag) [Okada 2010]; 0.174 mM for 2-oxoglutarate (H72L mutant, N-terminal His8 tag) [Okada 2010]
kcat in Thermus thermophilus: 0.967 s-1 for acetyl-CoA [Wulandari 2002]; 0.967 s-1 for oxaloacetate [Wulandari 2002]; 1.53 s-1 for acetyl-CoA (reaction with 2-oxoglutarate) [Wulandari 2002]; 0.182 s-1 for 2-oxoglutarate (wild-type enzyme, N-terminal His8 tag) [Okada 2010]; 0.248 s-1 for 2-oxoglutarate (H72L mutant, N-terminal His8 tag) [Okada 2010]; 0.517 s-1 for acetyl-CoA (H72L mutant, N-terminal His8 tag) [Okada 2010]; 0.683 s-1 for acetyl-CoA (wild-type enzyme, N-terminal His8 tag) [Okada 2010]
Specific activity in Thermus thermophilus: no activity without additive [Okada 2010]; 0.0003 µmol/min/mg (additive CuCl2) [Okada 2010]; 0.0008 µmol/min/mg (additive FeSO4) [Okada 2010]; 0.0013 µmol/min/mg (additive ZnSO4) [Okada 2010]; 0.0036 µmol/min/mg (additive NiCl2) [Okada 2010]; 0.0075 µmol/min/mg (additive CaCl2) [Okada 2010]; 0.0333 µmol/min/mg (additive CoCl2) [Okada 2010]; 0.0392 µmol/min/mg (additive MnCl2) [Okada 2010]; 0.0415 µmol/min/mg (additive MgSO4) [Okada 2010]
Function in Thermus thermophilus: metabolism (reaction is the first step in the lysine biosynthetic pathway through alpha-aminoadipate) [Okada 2010]
Variants in Thermus thermophilus: H72L (replacement of His72 by leucine makes HCS resistant to lysine inhibition, demonstrating the regulatory role of this conserved residue) [Okada 2010]
Molecular weight in Thermus thermophilus: 60000 Da (gel filtration) [Wulandari 2002]
pH optimum in Thermus thermophilus: 7.5 (activity assay) [Okada 2010]; 7 [Kumar 2011]
Temperature optimum in Thermus thermophilus: 60 °C [Wulandari 2002]; 50 °C (activity assay) [Okada 2010]
Temperature range in Thermus thermophilus: 40-80 °C (40°C: about 70% of maximal activity, 80°C: about 60% of maximal activity) [Wulandari 2002]
Thermal stability in Thermus thermophilus: 70 °C (rapid loss of activity above) [Wulandari 2002]
Crystal structure in Thermus thermophilus: the crystal structures of homocitrate synthase complexed with 2-oxoglutarate, (R)-2-hydroxybutane-1,2,4-tricarboxylate, or lysine are determined [Okada 2010]
Cloning in Thermus thermophilus: three expression systems are designed, TtHCS without tag, with a C-terminal His6 tag and with a N-terminal His8 tag, the vectors pBluescript II SK+ and pET26b+ are used for expression in Escherichia coli cells [Okada 2010]; expressed in Escherichia coli BL21(DE3) RIL star cells [Kumar 2011]
Purification in Thermus thermophilus: a Ni2+-nitrilotriacetic acid column, a gel filtration column, a HiLoad 26/60 phenyl-Sepharose column and a Resource Q anion exchange column are used [Okada 2010]; Ni-NTA resin column chromatography [Kumar 2011]
Names used in Thermus thermophilus: HCS [Okada 2010, Kumar 2011]; homocitrate synthase [Okada 2010]; TtHCS [Okada 2010]

References:
[Ye 1988] Ye, Z.H.; Bhattacharjee, J.K. Lysine biosynthesis pathway and biochemical blocks of lysine auxotrophs of Schizosaccharomyces pombe (1988), J. Bacteriol., 170, 5968-5970.
[Strassman 1964] Strassman, M.; Ceci, L.N. Enzymatic formation of homocitric acid, an intermediate in lysine biosynthesis (1964), Biochem. Biophys. Res. Commun., 14, 262-267.
[Tucci 1972] Tucci, A.F.; Ceci, L.N. Homocitrate synthase from yeast (1972), Arch. Biochem. Biophys., 153, 742-750.
[Gray 1976a] Gray, G.S.; Bhattacharjee, J.K. Biosynthesis of lysine in Saccharomyces cerevisiae: properties and spectrophotometric determination of homocitrate synthase activity (1976), Can. J. Microbiol., 22, 1664-1667.
[Gray 1976b] Gray, G.S.; Bhattacharjee, J.K. Biosynthesis of lysine in Saccharomyces cerevisiae: Regulation of homocitrate synthase in analogue-resistant mutants (1976), J. Gen. Microbiol., 97, 117-120.
[Ramos 1996] Ramos, F.; Verhasselt, P.; Fellers, A.; Peeters, P.; Wach, A.; Dubois, E.; Volckaert, G. Identification of the gene encoding a homocitrate synthase isoenzyme of Saccharomyces cerevisiae (1996), Yeast, 12, 1315-1320.
[Chen 1997] Chen, S.; Brockenbrough, J.S.; Dove, J.E.; Aris, P. Homocitrate synthase is located in the nucleus in the yeast Saccharomyces cerevisiae (1997), J. Biol. Chem., 272, 10839-10846.
[Feller 1999] Feller, A.; Ramos, F.; Pierard, A.; Dubois, E. In Saccharomyces cerevisiae, feedback inhibition of homocitrate synthase by lysine modulates the activation of LYS gene expression by Lys14p (1999), Eur. J. Biochem., 261, 163-170.
[Wulandari 2002] Wulandari, A.P.; Miyazaki, J.; Kobashi, N.; Nishiyama, M.; Hoshino, T.; Yamane, H. Characterization of bacterial homocitrate synthase involved in lysine biosynthesis (2002), FEBS Lett., 522, 35-40.
[Banuelos 2002] Banuelos, O.; Casqueiro, J.; Steidl, S.; Gutierrez, S.; Brakhage, A.; Martin, J.F. Subcellular localization of the homocitrate synthase in Penicillium chrysogenum (2002), Mol. Gen. Genet., 266, 711-719.
[Andi 2004a] Andi, B.; West, A.H.; Cook, P.F. Stabilization and characterization of histidine-tagged homocitrate synthase from Saccharomyces cerevisiae (2004), Arch. Biochem. Biophys., 421, 243-254.
[Andi 2004b] Andi, B.; West, A.H.; Cook, P.F. Kinetic mechanism of histidine-tagged homocitrate synthase from Saccharomyces cerevisiae (2004), Biochemistry, 43, 11790-11795.
[Andi 2005a] Andi, B.; West, A.H.; Cook, P.F. Regulatory mechanism of Histidine-tagged homocitrate synthase from Saccharomyces cerevisiae: I. KINETIC STUDIES (2005), J. Biol. Chem., 280, 31624-31632.
[Andi 2005b] Andi, B.; Cook, P.F. Regulatory mechanism of Histidine-tagged homocitrate synthase from Saccharomyces cerevisiae: II. THEORY (2005), J. Biol. Chem., 280, 31633-31640.
[Qian 2006] Qian, J.; West, A.H.; Cook, P.F. Acid-base chemical mechanism of homocitrate synthase from Saccharomyces cerevisiae (2006), Biochemistry, 45, 12136-12143.
[Kwon 2006] Kwon, E.S.; Jeong, J.H.; Roe, J.H. Inactivation of homocitrate synthase causes lysine auxotrophy in copper/zinc-containing superoxide dismutase-deficient yeast Schizosaccharomyces pombe (2006), J. Biol. Chem., 281, 1345-1351.
[Qian 2008] Qian, J.; Khandogin, J.; West, A.H.; Cook, P.F. Evidence for a catalytic dyad in the active site of homocitrate synthase from Saccharomyces cerevisiae (2008), Biochemistry, 47, 6851-6858.
[Quezada 2008] Quezada, H.; Aranda, C.; DeLuna, A.; Hernandez, H.; Calcagno, M.L.; Marin-Hernandez, A.; Gonzalez, A. Specialization of the paralogue LYS21 determines lysine biosynthesis under respiratory metabolism in Saccharomyces cerevisiae (2008), Microbiology, 154, 1656-1667.
[Bulfer 2009] Bulfer, S.L.; Scott, E.M.; Couture, J.F.; Pillus, L.; Trievel, R.C. Crystal structure and functional analysis of homocitrate synthase, an essential enzyme in lysine biosynthesis (2009), J. Biol. Chem., 284, 35769-35780.
[Bulfer 2010] Bulfer, S.L.; Scott, E.M.; Pillus, L.; Trievel, R.C. Structural basis for L-lysine feedback inhibition of homocitrate synthase (2010), J. Biol. Chem., 285, 10446-10453.
[Okada 2010] Okada, T.; Tomita, T.; Wulandari, A.P.; Kuzuyama, T.; Nishiyama, M. Mechanism of substrate recognition and insight into feedback inhibition of homocitrate synthase from Thermus thermophilus (2010), J. Biol. Chem., 285, 4195-4205.
[Scott 2010] Scott, E.M.; Pillus, L. Homocitrate synthase connects amino acid metabolism to chromatin functions through Esa1 and DNA damage (2010), Genes Dev., 24, 1903-1913.
[Kumar 2011] Kumar, V.P.; West, A.H.; Cook, P.F. Kinetic and chemical mechanisms of homocitrate synthase from Thermus thermophilus (2011), J. Biol. Chem., 286, 29428-29439.
[Quezada 2011] Quezada, H.; Marin-Hernandez, A.; Aguilar, D.; Lopez, G.; Gallardo-Perez, J.C.; Jasso-Chavez, R.; Gonzalez, A.; Saavedra, E.; Moreno-Sanchez, R. The Lys20 homocitrate synthase isoform exerts most of the flux control over the lysine synthesis pathway in Saccharomyces cerevisiae (2011), Mol. Microbiol., 82, 578-590.
[Wang 2017] Wang, J.; Wu, Y.; Sun, X.; Yuan, Q.; Yan, Y. De novo biosynthesis of glutarate via alpha-keto acid carbon chain extension and decarboxylation pathway in Escherichia coli (2017), ACS Synth. Biol., 6, 1922-1930 .